2,22,25-Trideoxyecdysone
KEGG compound C16493
Also called: 3beta,14alpha-Dihydroxy-5beta-cholest-7-en-6-one

Properties:
- Formula: C27H44O3
- Exact mass: 416.3290
- Mol weight: 416.64

Reactions:
- 2,22,25-Trideoxyecdysone <=> 2,22-Dideoxyecdysone (R08133, EC 1.14.-.-)
- 14alpha-Hydroxy-5beta-cholest-7-ene-3,6-dione <=> 2,22,25-Trideoxyecdysone (R08137)

Pathways:
- Insect hormone biosynthesis (map00981)
- Metabolic pathways (map01100)

Modules:
- Molting hormone biosynthesis, insects, 2,22,25-trideoxyecdysone => ecdysone => 20-hydroxyecdysone (M01013)

Classification:
- Lipids > ST  Sterol lipids > ST01 Sterols > ST0101 Cholesterol and derivatives

Cross-references:
- CAS: 39219-57-3
- PubChem: 47205789
- ChEBI: 19290
- LIPIDMAPS: LMST01010179
- J-GLOBAL: J658.879D
